Category: Butirosin and neomycin biosynthesis
Organism: Homo sapiens
Source: KEGG-PC, pathway

Members (2):
A8K7J7, GCK